General mechanisms of sildenafil in different types of cancer
New Approaches in Oncology for Repositioning Drugs: The Case of PDE5 Inhibitor Sildenafil. Marian Cruz-Burgos, et al. Front Oncol. 2021;11:627229. PMC7952883, Figure 3

General mechanisms of sildenafil in different types of cancer. The different types of cancer are highlighted in colors. Breast cancer (light blue). Three mechanisms may decrease tumor progression: Combined therapy sildenafil + DOX, estrogen reduction by aromatase blockage or decrease secretion of CXCL16 in fibroblasts with sildenafil or tadalafil. Tadalafil can block tumor growth and promote apoptosis. The same effect is caused by combined therapy sildenafil + sulindac sulfide through PKG activation. Sildenafil can promote PKD2 degradation and decrease proliferation and viability, and enhance antitumoral effects of cisplatin. Leukemia (dark green). Sildenafil + EGCG promote activity of acid sphingomyelinase increasing apoptosis. Lung cancer (light green). Sildenafil may decrease tumor growth through cGMP and enhance cytotoxicity of carboplatin to promote apoptosis. Combined therapy of sildenafil + radiotherapy reduces activity of MSCS and promotes immune response of CD8+T cells. Colon cancer (yellow). Sildenafil prevents inflammation of intestinal epithelium decreasing the risk of cancer. Combined therapy sildenafil + curcumin, enhance efficacy of 5-fluorouracil to promote apoptosis. Combination of neratinib, regorafenib and sildenafil affects mutant KRAS expression to increase sensitivity of cancer cells to immunotherapies through MHCA. Prostate cancer (orange). Blocking ABC transporters. Sildenafil disrupted the efflux of chemotherapeutics promoting their activity. Sildenafil can promote caspase activity and ROS to produce apoptosis and sensitize hypoxic cancer cells to chemotherapeutics through NO/cGMP pathway restoring. Brain cancer (deep blue). Sildenafil + DOX, improves survival of cancer patients.

Candidate Homo sapiens genes, from OCR of the figure and alias matching: MTOR, KRAS, ARG1, ABCG2, ABCC1, ABCB1, CTNNB1, PKD2
